URB1
Organism: Homo sapiens
Identifier: O60287
Protein name: Nucleolar pre-ribosomal-associated protein 1

Regulation collected from pathway and interaction resources:
- Binding partners, no direction known: NCK1 [DOMINO, SPIKE; PMID 17474147]

Intercellular roles and location: intracellular, transmembrane